Curated chemical-gene interactions, Comparative Toxicogenomics Database
Organism: Mus musculus

The compound results in increased activity of protein:
- Casp3 (PMID 16215684)

Interactions in context:
- CASP1 results in increased susceptibility to the compound (PMID 9491796)
- acetyl-aspartyl-glutamyl-valyl-aspartal inhibits the reaction [the compound results in increased activity of CASP3 protein] (PMID 16215684)

Effects on cell and tissue processes:
- the compound inhibits the reaction [Etoposide results in increased apoptotic DNA fragmentation], in Blood Cells, Cell Line, Tumor (PMID 10089064)
- the compound inhibits the reaction [Etoposide results in increased apoptotic process], in Blood Cells, Cell Line, Tumor (PMID 10089064)
- the compound inhibits the reaction [Etoposide results in decreased cell cycle], in Blood Cells, Cell Line, Tumor (PMID 10089064)
- the compound affects the reaction [Etoposide results in increased DNA catabolic process], in Blood Cells, Cell Line, Tumor (PMID 10089064)
- the compound results in increased membrane lipid catabolic process, in Lung, Microsomes (PMID 6411900)
- the compound results in increased membrane lipid catabolic process, in Kidney, Microsomes (PMID 6411900)

Compound: Aclarubicin (MeSH D015250)
